Type: complex
Organism: Homo sapiens

Targets:
[this complex] up-regulates the activity of 26S Proteasome (complex) by binding. PMID 15571818

Regulator: Ubiquitinated-Viral_Protein
Identifier: SIGNOR-C427
Members: Viral protein, Ubiquitin